(11Z,17Z)-14R-hydroxy-icosa-11,17-dienoyl-CoA (cpd34022) in ModelSEED biochemistry

formula C41H66N7O18P3S, charge -4, mass 1069.99; SMILES CC/C=C\CC[C@@H](O)C/C=C\CCCCCCCCCC(=O)SCCNC(=O)CCNC(=O)[C@H](O)C(C)(C)COP(=O)([O-])OP(=O)([O-])OC[C@H]1O[C@@H](n2cnc3c(N)ncnc32)[C@H](O)[C@@H]1OP(=O)([O-])[O-]; InChIKey YXBOBEUNDFMUCP-UBNAOBJYSA-J

Synonyms: auricoloyl-CoA

MetaCyc CPD-15367

Formed in:
- NADPH + H+ + (2E,11Z,17Z)-14R-hydroxy-icosa-11,17-trienoyl-CoA => NADP + (11Z,17Z)-14R-hydroxy-icosa-11,17-dienoyl-CoA (rxn43474)
Consumed in:
- H+ + RH + (11Z,17Z)-14R-hydroxy-icosa-11,17-dienoyl-CoA <=> CoA + CPD-17399 (rxn44829)